CTP biosynthesis via de novo pathway in Streptococcus suis (strain 05ZYH33)

Class: Pyrimidine metabolism

Sub-pathway: UDP from UMP (UMPK route)
Step 1 of 1: Uridylate kinase, gene pyrH (SSU05_1327), UniProt A4VW04, EC 2.7.4.22
  UMP + ATP = UDP + ADP [RHEA:24400]
  Regulation: Allosterically activated by GTP. Inhibited by UTP.
  Location: Cytoplasm
  Function: Catalyzes the reversible phosphorylation of UMP to UDP.
  Evidence for the pathway: by sequence model
